Kinetic measurements of one enzymatic reaction
Escherichia coli: alpha-D-ribose 1-methylphosphonate 5-triphosphate diphosphatase (EC 3.6.1.63), phnM (P16689). Source: Intermediates in the transformation of phosphonates to phosphate by bacteria (PMID 22089136).
  forward direction; rate law Michaelis-Menten; recombinant; pH 8.5, 30 °C; kcat 6 ± 0.2 s^-1, concentration(D-Ribose 5-phosphate) 0 to 0.0005 M, kcat/Km(D-Ribose 5-phosphate) 6.1e+04 ± 3000 M^-1 s^-1, concentration(unknown compound) 1e-08 M, Km(D-Ribose 5-phosphate) 9.8e-05 ± 1.2e-05 M

Reaction: H2O + D-Ribose 5-triphosphate <-> Diphosphate + D-Ribose 5-phosphate (SABIO-RK)